Mannose and fructose metabolism

Organism: Neospora caninum Liverpool
Source: Library of Apicomplexan Metabolic Pathways (LAMP)

Enzymes:
- GDP-L-fucose synthase; EC Number: 1.1.1.271; Gene id: NCLIV_014250
- Hexokinase; EC Number: 2.7.1.1; Gene id: NCLIV_039820
- Mannose-1-phosphate guanylyltransferase; EC Number: 2.7.7.13; Gene id: NCLIV_028400
- GDP-mannose 4,6-dehydratase; EC Number: 4.2.1.47; Gene id: NCLIV_015780
- Mannose-6-phosphate isomerase; EC Number: 5.3.1.8; Gene id: NCLIV_026860
- Phosphomannomutase; EC Number: 5.4.2.8; Gene id: NCLIV_016330

The mannose and fructose metabolism pathway presented here is same as the pathway for Toxoplasma gondii (http://www.llamp.net/?q=Mannose%20and%20fructose%20metabolism). The genes for all the enzymes in this pathway are identified in Neospora caninum genome. This pathway utilises fructose, a hexose (may be from host) and fructose-6-phosphate, a glycolysis intermediate for the production of important nucleotide sugars such as GDP-D-mannose and GDP-L-fucose. These compounds are essential substrates for glycosylphosphatidylinositol (GPI) anchor biosynthesis and synthesis of the anchors for N-glycans (N-glycans biosynthesis).

Sources and fates of metabolites:
- substrate beta-D-Fructose-6P, from Glycolysis
- product GDP-D-Mannose, used in N-glycan biosynthesis
- substrate beta-D-Fructose, from Starch and galactose metabolism, Host
- product GDP-L-Fucose, used in N-glycan biosynthesis
- substrate D-Mannose, from Host
